Pathway figure: Principle of the development of arthritis
Paper: A20: a master regulator of arthritis. Yongyao Wu, et al. Arthritis Res Ther. 2020;22:220. PMC7504854, F2

Caption: Principle of the development of arthritis. Hereditary and environmental factors synergistically trigger protein mutation or modification. First, the protein mutation results in the activation of immune cells such as macrophages (Møs) and dendritic cells (DCs), leading to hypersensitivity of these cells to TNF, LPS, IL-1, and so on. Second, after modification, the specific peptide of the protein is recognized by DCs, and DCs can also submit abnormal protein fragments to T cells, resulting in the activation of immune cells. Then, NF-κB and MAPK are activated. As a consequence of the activated NF-κB pathway, inflammasomes tend to assemble, pro-inflammatory cytokines and autoantibodies are produced, and immune cells infiltrate. Thereafter, localization of the inflammatory response occurs, and arthritis is initiated
